NEIL1: pathway-derived functional interactions
Reactome functional interaction network. Organism: Homo sapiens.

- NEIL1 is functionally linked, without direction, to [same complex, shared input] LIG3, PNKP, POLB, XRCC1.
- NEIL1 is functionally linked, without direction, to [shared input] OGG1.